MNXR182395: SHIKIMATE-PQQ-RXN.c.metaexp.CPD-9957_UBIQUINONE-9

Reaction: ubiquinol-9 + 3-dehydroshikimate = ubiquinone-9 + shikimate
Mass and charge balanced.
EC numbers: 1.1.5.8 (quinate/shikimate dehydrogenase (quinone))

The same reaction in each source database:
- ModelSEED rxn37552 (SHIKIMATE-PQQ-RXN.c.metaexp.CPD-9957_UBIQUINONE-9): Shikimate + Ubiquinone-9 = 3-Dehydroshikimate + ubiquinol(9)
- ModelSEED rxn37559 (SHIKIMATE-PQQ-RXN.e.metaexp.CPD-9957_UBIQUINONE-9): Shikimate + Ubiquinone-9 = 3-Dehydroshikimate + ubiquinol(9)
